Biotransformation rule bt0014: 1-Hydroxy-2-unsubstituted aromatic -> 1,2-Dihydroxyaromatic (EAWAG-BBD)

4-Hydroxypyridine derivative -> 3,4-Dihydroxypyridine derivative
Aerobic Likelihood: Likely
EAWAG-BBD Reaction(s):
- 2-Chlorophenol + NADPH + O2 => 3-Chlorocatechol (Oc1cccc(Cl)c1O) + NADP+ + OH-; catalysed by phenol 2-monooxygenase (EC 1.14.13.7); reference: Kalin M, Neujahr HY, Weissmahr RN, Sejlitz T, Johl R, Fiechter A, Reiser J. J Bacteriol (1992) 174(22): 7112-20.
- 4-Chlorophenol (Oc1ccc(Cl)cc1) + NADH + H+ + O2 => 4-Chlorocatechol (Oc1ccc(Cl)cc1O) + NAD+ + H2O; catalysed by 2,4-dichlorophenol hydroxylase (EC 1.14.13.20); reference: Beadle CA, Smith AR. Eur J Biochem (1982) 123(2): 323-32.
- 2,4-Dichlorophenol (Oc1ccc(Cl)cc1Cl) + O2 + NADPH => 3,5-Dichlorocatechol (Oc1cc(Cl)cc(Cl)c1O) + OH- + NADP+; catalysed by 2,4-dichlorophenol hydroxylase (EC 1.14.13.20); reference: Radjendirane V, Bhat MA, Vaidyanathan CS. Arch Biochem Biophys (1991) 288(1): 169-76.
- 2,6-Dihydroxybenzothiazole (Oc1nc2ccc(O)cc2s1) + O2 + 2H+ + 2e- => 2,6,7-Trihydroxybenzothiazole (Oc1nc2ccc(O)c(O)c2s1) + H2O; catalysed by 2,6-dihydroxybenzothiazole monooxygenase (EC 1.14.-.-); reference: Haroune N, Combourieu B, Besse P, Sancelme M, Reemtsma T, Kloepfer A, Diab A, Knapp JS, Baumberg S, Delort AM. Appl Environ Microbiol (2002) 68(12): 6114-20.
- Hydroquinone (Oc1ccc(O)cc1) + NADPH + O2 => 1,2,4-Benzenetriol (Oc1ccc(O)c(O)c1) + NADP+ + OH-; catalysed by phenol 2-monooxygenase (EC 1.14.13.7); reference: Eppink MH, Cammaart E, Van Wassenaar D, Middelhoven WJ, van Berkel WJ. Eur J Biochem (2000) 267(23): 6832-40.
- 6-Hydroxy-2-mercaptobenzothiazole (Oc1ccc2nc(S)sc2c1) + O2 + 2H+ + 2e- => 6,7-Dihydroxy-2-mercaptobenzothiazole (Oc1ccc2nc(S)sc2c1O) + H2O; catalysed by 6-hydroxy-2-mercaptobenzothiazole monooxygenase (EC 1.14.-.-); reference: Haroune N, Combourieu B, Besse P, Sancelme M, Kloepfer A, Reemtsma T, De Wever H, Delort AM. Appl Environ Microbiol (2004) 70(10): 6315-9.
- 6-Hydroxy-3-methyl-2-oxo-1,2-dihydroquinoline (CC1=Cc2cc(O)ccc2NC1=O) + O2 + 2H+ + 2e- => 5,6-Dihydroxy-3-methyl-2-oxo-1,2-dihydroquinoline (CC1=Cc2c(O)c(O)ccc2NC1=O) + H2O; catalysed by 6-hydroxy-3-methyl-2-oxo-1,2-dihydroquinoline 6-monooxygenase (EC 1.14.-.-); reference: Schach S, Schwarz G, Fetzner S, Lingens F. Biol Chem Hoppe Seyler (1993) 374(3): 175-81.
- 3-Hydroxy-9,10-secoandrosta-1,3,5(10)-triene-9,17-dione (Cc1ccc(O)cc1CC[C@H]1[C@@H]2CCC(=O)[C@@]2(C)CCC1=O) + NADPH + H+ + O2 => 3,4-Dihydroxy-9,10-secoandrosta-1,3,5(10)-triene-9,17-dione (Cc1ccc(O)c(O)c1CC[C@H]1[C@@H]2CCC(=O)[C@@]2(C)CCC1=O) + NADP+ + H2O; catalysed by 3-HSA hydroxylase (EC 1.14.14.12); reference: Horinouchi M, Hayashi T, Kudo T. J Steroid Biochem Mol Biol (2004) 92(3): 143-54.
- 3-Hydroxybenzoate (Oc1cccc(c1)C([O-])=O) + NADPH + H+ + O2 => 3,4-Dihydroxybenzoate (Oc1ccc(cc1O)C([O-])=O) + NADP+ + H2O; catalysed by m-hydroxybenzoate 4-hydroxylase (EC 1.14.13.23); reference: Nakazawa T, Hayashi E. Appl Environ Microbiol (1978) 36(2): 264-9.
- 4-Hydroxybenzoate (Oc1ccc(cc1)C([O-])=O) + NADPH + H+ + O2 => 3,4-Dihydroxybenzoate (Oc1ccc(cc1O)C([O-])=O) + NADP+ + H2O; catalysed by 4-hydroxybenzoate 3-monooxygenase (EC 1.14.13.2); reference: Lah MS, Palfey BA, Schreuder HA, Ludwig ML. Biochemistry (1994) 33(6): 1555-64.
- 4-Hydroxybenzoate (Oc1ccc(cc1)C([O-])=O) + NADPH + H+ + O2 => 3,4-Dihydroxybenzoate (Oc1ccc(cc1O)C([O-])=O) + NADP+ + H2O; catalysed by 4-hydroxybenzoate 3-monooxygenase (EC 1.14.13.2); reference: Fujii T, Kaneda T. Eur J Biochem (1985) 147(1): 97-104.
- 2-Hydroxybiphenyl (Oc1ccccc1-c1ccccc1) + NADH + H+ + O2 => 2,3-Dihydroxybiphenyl (Oc1cccc(c1O)-c1ccccc1) + NAD+ + H2O; catalysed by 2-hydroxybiphenyl 3-monooxygenase (EC 1.14.13.44); reference: Suske WA, van Berkel WJ, Kohler HP. J Biol Chem (1999) 274(47): 33355-65.
- 4-Hydroxyphenylacetate (Oc1ccc(CC([O-])=O)cc1) + FADH2 + O2 => 3,4-Dihydroxyphenylacetate (Oc1ccc(CC([O-])=O)cc1O) + FAD+ + H2O; catalysed by 4-hydroxyphenylacetate 3-hydroxylase (EC 1.14.14.9); reference: Arunachalam U, Massey V, Miller SM. J Biol Chem (1994) 269(1): 150-5.
- 4-Hydroxypyridine (Oc1ccncc1) + O2 + H+ + NADPH => Pyridine-3,4-diol (Oc1ccncc1O) + H2O + NADP+; catalysed by 4-hydroxypyridine-3-hydroxylase (EC 1.14.13.-); reference: Watson GK, Houghton C, Cain RB. Biochem J (1974) 140(2): 265-76.
- 2-Hydroxytoluene (Cc1ccccc1O) + NADH + H+ + O2 => 3-Methylcatechol (Cc1cccc(O)c1O) + NAD+ + H2O; catalysed by toluene 2-monooxygenase (EC 1.14.13.-); reference: Shields MS, Reagin MJ, Gerger RR, Campbell R, Somerville C. Appl Environ Microbiol (1995) 61(4): 1352-6.
- 3-Hydroxytoluene (Cc1cccc(O)c1) + O2 + 2H+ + 2e- => 3-Methylcatechol (Cc1cccc(O)c1O) + H2O; catalysed by toluene 3-monooxygenase (EC 1.14.-.-); reference: Olsen RH, Kukor JJ, Kaphammer B. J Bacteriol (1994) 176(12): 3749-56.
- 1-Naphthol (Oc1cccc2ccccc12) + NADPH + O2 => 1,2-Dihydroxynaphthalene (Oc1ccc2ccccc2c1O) + NADP+ + OH-; catalysed by 1-naphthol hydroxylase (EC 1.14.13.-); reference: Swetha VP, Phale PS. Appl Environ Microbiol (2005) 71(10): 5951-6.
- p-Nitrophenol (Oc1ccc(cc1)[N+]([O-])=O) + O2 + NADH + H+ => 4-Nitrocatechol (Oc1ccc(cc1O)[N+]([O-])=O) + NAD+ + H2O; catalysed by ortho-nitrophenol 2-monooxygenase (EC 1.14.13.29); reference: Jain RK, Dreisbach JH, Spain JC. Appl Environ Microbiol (1994) 60(8): 3030-2.
- Phenol (Oc1ccccc1) + NADPH + O2 => Catechol (Oc1ccccc1O) + NADP+ + OH-; catalysed by phenol 2-monooxygenase (EC 1.14.13.7); reference: Enroth C, Neujahr H, Schneider G, Lindqvist Y. Structure (1998) 6(5): 605-17.
- 4-iso-Propylphenol (CC(C)c1ccc(O)cc1) + O2 + 2H+ + 2e- => 4-iso-Propylcatechol (CC(C)c1ccc(O)c(O)c1) + H2O; catalysed by 4-iso-propylphenol 2-monooxygenase (EC 1.14.-.-); reference: Gabriel FL, Cyris M, Giger W, Kohler HP. Chem Biodivers (2007) 4(9): 2123-37.
- 4-Sulfophenol (Oc1ccc(cc1)S([O-])(=O)=O) + NADH + O2 + H+ => 4-Sulfocatechol (Oc1ccc(cc1O)S([O-])(=O)=O) + NAD+; catalysed by 4-sulfophenol 2-monooxygenase (EC 1.13.11.-); reference: Schleheck D, von Netzer F, Fleischmann T, Rentsch D, Huhn T, Cook AM, Kohler HP. Appl Environ Microbiol (2010) 76(1): 196-202.
Comments:
When two ring positions are possible for the hydroxylation, both products are produced. Enzymes will produce only one of these two products, but it is not possible to predict which one that is. Hydroxylation of 4-hydroxypyridine is based on Watson et al., 1974. Rule is excluded from acting on vic-dihydroxyaromatic substrates.
Similarities:
bt0011: monosubstituted Benzenoid --> Add o-OH
Enzymes whose known reactions match this rule in silico (enviLink): 3-methyl-L-tyrosine peroxygenase (EC 1.11.2.5); L-tyrosine peroxygenase (EC 1.11.2.6); 4-sulfophenol 2-monooxygenase (EC 1.13.11.-);  (EC 1.14.-.-);  (EC 1.14.13.-); 3-(3-hydroxyphenyl)propanoate hydroxylase (EC 1.14.13.127); 4-hydroxybenzoate 3-monooxygenase (EC 1.14.13.2); 2,4-dichlorophenol 6-monooxygenase (EC 1.14.13.20); 3-hydroxybenzoate 4-monooxygenase (EC 1.14.13.23); 2-polyprenylphenol 6-hydroxylase (EC 1.14.13.240); toluene 2-monooxygenase (EC 1.14.13.243); phenol 2-monooxygenase (NADH) (EC 1.14.13.244); 4-nitrophenol 2-monooxygenase (EC 1.14.13.29); 4-hydroxybenzoate 3-monooxygenase [NAD(P)H] (EC 1.14.13.33); melilotate 3-monooxygenase (EC 1.14.13.4); 2-hydroxybiphenyl 3-monooxygenase (EC 1.14.13.44); 4-hydroxyquinoline 3-monooxygenase (EC 1.14.13.62); phenol 2-monooxygenase (NADPH) (EC 1.14.13.7); unspecific monooxygenase (EC 1.14.14.1); 3-HSA hydroxylase (EC 1.14.14.12); phenol 2-monooxygenase (FADH2) (EC 1.14.14.20); 4-hydroxyphenylacetate 3-monooxygenase (EC 1.14.14.9); tyrosinase (EC 1.14.18.1).